SETDB1 (Homo sapiens): relations recorded in Comparative Toxicogenomics Database
Gene-to-gene relations here were derived automatically, often by joining two papers through a shared chemical. They need not mean that one gene acts on the other.

SETDB1 has its expression controlled by NOG [PMID 27188386].
SETDB1 is affected by Arsenic Trioxide [PMID 26046465]; FR900359 [PMID 37730182]; N(alpha)-methyl-L-tryptophan [PMID 31054353]; aristolochic acid A [PMID 33212167]; benzo[a]pyrene diol epoxide I [PMID 19150397]; berberine [PMID 27311644]; caffeine [PMID 35688186]; coumarin [PMID 35688186]; dorsomorphin [PMID 27188386]; doxorubicin [PMID 29803840]; gallic acid [PMID 34408198]; sunitinib [PMID 31533062]; tert-butyl hydroperoxide [PMID 15336504]; valproic acid [PMID 23179753, 24383497, 25979313, 26272509, 27188386, 28001369].